# GSH peroxidase (Vitamin B12 transport periplasmic protein BtuE, btuE, UniProt P06610)

Organism: Escherichia coli K-12
EC: 1.-.-.-

## Function
Involved in glutathione peroxidase activity. Not essential for B12 transport; however, it is an auxiliary component of the transport system.